Automatic matches of the figure's words to Homo sapiens gene names (unchecked): BAX, AIP, MIF, EPHX2, CLPX, APP, YBEY, MAL, PDHX, PCCB, CDR2L, GLS, SHMT2, DBT

Caption: IPA canonical pathway analysis in genes containing prioritised variants. Red and green nodes represent the concordance score and show predicted deleterious and benign variants, respectively. We assigned a concordance score of +2 if predicted pathogenic by at least four pathogenicity predictors (red nodes); we assigned a concordance score of +1 if predicted pathogenic by up to three pathogenicity predictors (light red nodes). We assigned a concordance score of 0 if it was not predicted by any pathogenicity predictors or if there were conflicting interpretations of pathogenicity (grey nodes). A concordance score of -1 was assigned if classified as benign in up to three pathogenicity predictors (light green nodes) and -2 when all the predictors classified the variants as benign in at least four pathogenicity predictors (dark green nodes); edges are shown as grey. Sirtuin Signalling Pathway in the (a) WES dataset and in the (b) WGS dataset. Some genes containing variants were computed by IPA to be part of the Sirtuin Signalling Pathway other genes containing variants were not part of the pathway but were linked to it by direct interactions with the three mitochondrial sirtuins (SIRT3, SIRT4, and SIRT5). We used IPA’s “grow” functionality to add these genes to the pathway analysis. Some genes have been filled with more than one colour because they have different variants with different scores of pathogenicity concordance. * Genes containing more than one variant
Paper: Mitochondrial and Nuclear DNA Variants in Amyotrophic Lateral Sclerosis: Enrichment in the Mitochondrial Control Region and Sirtuin Pathway Genes in Spinal Cord Tissue. Sharon Natasha Cox, et al. Biomolecules. 2024 Apr;14(4). PMC11048214, F5
Pathway figure: IPA canonical pathway analysis in genes containing prioritised variants
